Celf1 (MGI:MGI:1342295)
Organism: Mus musculus
Type: Gene Ontology causal activity model

Annotated activities:
- Celf1 has mRNA 5'-UTR binding; input Elavl4; input Elavl4; input Elavl4; occurs in neuroblast (sensu Vertebrata) [direct assay: PMID 32245946]
- Celf1 has mRNA binding; input Elavl4; input Elavl4; input Elavl4; input Elavl4; occurs in neocortex [direct assay: PMID 32245946]
- Celf1 acts causally upstream of or within mRNA splice site recognition [direct assay: PMID 11158314]
- Celf1 acts causally upstream of or within spermatid development (occurs in sperm; occurs in epididymis) [mutant phenotype: PMID 17130239]
- Celf1 acts causally upstream of or within cerebral cortex development (occurs in neocortex) [RNAi: PMID 32245946]
- Celf1 acts causally upstream of or within cerebral cortex neuron differentiation (occurs in neocortex; input Elavl4) [RNAi: PMID 32245946]
- Celf1 acts causally upstream of or within positive regulation of multicellular organism growth [mutant phenotype: PMID 17130239]
- Celf1 acts causally upstream of or within regulation of alternative mRNA splicing, via spliceosome (input Rbfox2) [direct assay: PMID 32109384]
- Celf1 acts causally upstream of or within cerebral cortex neuron differentiation (occurs in neocortex; input Elavl4; input Elavl4) [mutant phenotype: PMID 32245946]
- Celf1 acts causally upstream of or within negative regulation of translation (occurs in neuroblast (sensu Vertebrata); input Elavl4; input Elavl4; input Elavl4) [direct assay: PMID 32245946]
- Celf1 acts causally upstream of or within cerebral cortex neuron differentiation (occurs in cerebral cortex ventricular zone; input Elavl4) [mutant phenotype: PMID 32245946]
- Celf1 acts causally upstream of or within negative regulation of translation (input Elavl4; input Elavl4; input Elavl4) [mutant phenotype: PMID 32245946]
- Celf1 has translation initiation factor binding; occurs in liver [direct assay: PMID 16931514]
Other statements:
- Celf1 (located in cytoplasm (part of heart)) [direct assay: PMID 19075228]
- Celf1 (located in cytoplasm (part of spermatid; part of testis)) [direct assay: PMID 17130239]
- Celf1 (located in cytoplasm) [author statement supported by traceable reference: PMID 11158314]
- Celf1 (located in nucleus (part of heart)) [direct assay: PMID 19075228]
- Celf1 (located in nucleus (part of spermatid; part of testis)) [direct assay: PMID 17130239]
- Celf1 (located in nucleus) [author statement supported by traceable reference: PMID 11158314]
- neuroblast (sensu Vertebrata)